Pathway: siroheme biosynthesis
Organism: Escherichia coli O8 (strain IAI1)

Class: Porphyrin-containing compound metabolism

Sub-pathway: precorrin-2 from uroporphyrinogen III
Step 1 of 1: Siroheme synthase, gene cysG (ECIAI1_3507), UniProt B7M1S1, EC 2.1.1.107, 1.3.1.76, 4.99.1.4
  uroporphyrinogen III + 2 S-adenosyl-L-methionine = precorrin-2 + 2 S-adenosyl-L-homocysteine + H(+) [RHEA:32459]
  precorrin-2 + NAD(+) = sirohydrochlorin + NADH + 2 H(+) [RHEA:15613]
  siroheme + 2 H(+) = sirohydrochlorin + Fe(2+) [RHEA:24360]
  Evidence for the pathway: by sequence model

Sub-pathway: sirohydrochlorin from precorrin-2
Step 1 of 1: Siroheme synthase, gene cysG (ECIAI1_3507), UniProt B7M1S1, EC 2.1.1.107, 1.3.1.76, 4.99.1.4
  uroporphyrinogen III + 2 S-adenosyl-L-methionine = precorrin-2 + 2 S-adenosyl-L-homocysteine + H(+) [RHEA:32459]
  precorrin-2 + NAD(+) = sirohydrochlorin + NADH + 2 H(+) [RHEA:15613]
  siroheme + 2 H(+) = sirohydrochlorin + Fe(2+) [RHEA:24360]
  Function: Multifunctional enzyme that catalyzes the SAM-dependent methylations of uroporphyrinogen III at position C-2 and C-7 to form precorrin-2 via precorrin-1. Then it catalyzes the NAD-dependent ring dehydrogenation of precorrin-2 to yield sirohydrochlorin. Finally, it catalyzes the ferrochelation of sirohydrochlorin to yield siroheme.
  Evidence for the pathway: by sequence model

Sub-pathway: siroheme from sirohydrochlorin
Step 1 of 1: Siroheme synthase, gene cysG (ECIAI1_3507), UniProt B7M1S1, EC 2.1.1.107, 1.3.1.76, 4.99.1.4
  uroporphyrinogen III + 2 S-adenosyl-L-methionine = precorrin-2 + 2 S-adenosyl-L-homocysteine + H(+) [RHEA:32459]
  precorrin-2 + NAD(+) = sirohydrochlorin + NADH + 2 H(+) [RHEA:15613]
  siroheme + 2 H(+) = sirohydrochlorin + Fe(2+) [RHEA:24360]
  Function: Multifunctional enzyme that catalyzes the SAM-dependent methylations of uroporphyrinogen III at position C-2 and C-7 to form precorrin-2 via precorrin-1. Then it catalyzes the NAD-dependent ring dehydrogenation of precorrin-2 to yield sirohydrochlorin. Finally, it catalyzes the ferrochelation of sirohydrochlorin to yield siroheme.
  Evidence for the pathway: by sequence model
